The Geobacter Nanowire Electron Transfer (G-NET) Family (TC 5.B.3)
============================================================

Transporter Classification Database family. Class 5: Transmembrane Electron Carriers; subclass 5.B: Transmembrane 1-electron transfer carriers. Superfamily: Transmembrane One Electron Transfer Cytochrome (TM-Cyt) Superfamily. 1 transport systems.

5.B.3.1.1  The electron transfer chain for reduction of extracellular Fe2O3, G-NET
Example: G-NET of Geobacter sulfurreducens MacA (Q74FY6) PpcA (Q8GGK7) OmcB (Q749L1) OmcE (Q74AE4) OmcS (Q74A86) [Bacteria]
Substrates: electron
Proteins: Q74FY6 - Cytochrome c551 peroxidase - Geobacter sulfurreducens (strain ATCC 51573 / DSM 12127 / PCA); Q8GGK7 - PpcA - Geobacter sulfurreducens - 1 TMS; omcC (Q749L1) - C-type polyheme cytochrome OmcC - Geobacter sulfurreducens (strain ATCC 51573 / DSM 12127 / PCA) - 1 TMS; Q74AE4 - Cytochrome c family protein - Geobacter sulfurreducens (strain ATCC 51573 / DSM 12127 / PCA) - 1 TMS; omcS (Q74A86) - C-type cytochrome OmcS - Geobacter sulfurreducens (strain ATCC 51573 / DSM 12127 / PCA) - 1 TMS
Structures: 1OS6, 3CU4, 3DP5, 4AAL, 4AAM, 4AAN, 4AAO, 2LDO, 3SEL, 3SJ0, 3SJ1, 3SJ4, 4HAJ, 4HB6, 4HB8, 4HBF, 4HC3, 4HDL, 6EF8, 6NEF, 5MCS, 6U97, 2MZ9, 2N91